# CX-6258
Type: synthetic organic

Targets:
- Pim-1 proto-oncogene, serine/threonine kinase [PIM1] (inhibitor, inhibition, non-selective; pIC50 8.3; human; PMID 24900437)
- Pim-2 proto-oncogene, serine/threonine kinase [PIM2] (inhibitor, inhibition; pIC50 7.6; human; PMID 24900437)
- Pim-3 proto-oncogene, serine/threonine kinase [PIM3] (inhibitor, inhibition; pIC50 7.8; human; PMID 24900437)